# mbtM (Medium/long-chain-fatty-acid--[acyl-carrier-protein] ligase MbtM, P9WQ41), Mycobacterium tuberculosis H37Rv

Lipid metabolism enzyme curated in SwissLipids (SLP:000001253). Curated reactions: 2.

- H+ + dodecanoate + ATP => dodecanoyl-AMP + diphosphate [RHEA:43713]
- holo-[ACP] + dodecanoyl-AMP => AMP + H+ + dodecanoyl-[ACP] [RHEA:46505]